AKT controls T-cell differentiation
Kinase AKT controls innate immune cell development and function. Yan Zhang, et al. Immunology. 2013 Oct;140(2):143-152. PMC3784161, F2

AKT controls T-cell differentiation. AKT–mammalian target of rapamycin (mTOR) control CD4+ T-cell differentiation. The complexes mTORC1 and mTORC2 have different physiological functions. mTORC1 signalling promotes T helper type 1 (Th1) and Th17 differentiation; mTORC2 promotes Th2 differentiation; and inhibition of mTOR leads to regulatory T (Treg) cells through the transforming growth factor-β (TGF-β)-Smad3 pathway.

Candidate Homo sapiens genes, from OCR of the figure and alias matching: APC, MTOR, RICTOR, RHEB, SMAD3
